Human immunodeficiency virus 1 infection
KEGG reference pathway map05170
Class: Human Diseases > Infectious disease: viral

Human immunodeficiency virus type 1 (HIV-1) , the causative agent of AIDS (acquired immunodeficiency syndrome), is a lentivirus belonging to the Retroviridae family. The primary cell surface receptor for HIV-1, the CD4 protein, and the co-receptor for HIV-1, either CCR5 or CXCR4, are found on macrophages and T lymphocytes. At the earliest step, sequential binding of virus envelope (Env) glycoprotein gp120 to CD4 and the co-receptor CCR5 or CXCR4 facilitates HIV-1 entry and has the potential to trigger critical signaling that may favor viral replication. At advanced stages of the disease, HIV-1 infection results in dramatic induction of T-cell (CD4+ T and CD8+ T cell) apoptosis both in infected and uninfected bystander T cells, a hallmark of HIV-1 pathogenesis. On the contrary, macrophages are resistant to the cytopathic effect of HIV-1 and produce virus for longer periods of time.

## Interactions and regulation
gp120 activates CXCR4 and CCR5.
gp120 binds CD4.
CCR5 activates GNAI/GNAO, GNAQ/GNA11 and GNB1 group (GNB1, GNB2, GNB3, GNB4, GNB5, GNG2, GNG3, GNG4, GNG5, GNG7, GNG8, GNG10, GNG11, GNG12, GNG13, GNGT1, GNGT2).
CCR5 indirectly activates TNF.
GNAI/GNAO activates PIK3CA_B_D/PIK3R1_2_3.
PIK3CA_B_D/PIK3R1_2_3 activates PTK2 and HRAS/KRAS/NRAS.
PIK3CA_B_D/PIK3R1_2_3 activates Phosphatidylinositol-3,4,5-trisphosphate.
Phosphatidylinositol-3,4,5-trisphosphate activates AKT.
AKT inhibits BAD by phosphorylation.
AKT indirectly activates MTOR and NFKB1/RELA.
MTOR activates RPS6KB by phosphorylation.
NFKB1/RELA indirectly activates FOS/JUN.
PTK2 activates PTK2B.
PTK2B binds PXN and CRK.
HRAS/KRAS/NRAS activates RAF1.
RAF1 activates MAP2K1/MAP2K2 by phosphorylation.
MAP2K1/MAP2K2 activates ERK by phosphorylation.
GNAQ/GNA11 activates PLCG1/PLCG2.
PLCG1/PLCG2 activates D-myo-Inositol 1,4,5-trisphosphate and Diacylglycerol.
Diacylglycerol indirectly activates PRKCA/PRKCB/PRKCG.
D-myo-Inositol 1,4,5-trisphosphate activates ITPR1/ITPR2/ITPR3.
TNF activates TNFRSF1B.
TNFRSF1B indirectly inhibits BCL2L1.
GNB1 group activates RAC1/RAC2/RAC3.
RAC1/RAC2/RAC3 activates PAK1 group (PAK1, PAK2, PAK3, PAK4, PAK5, PAK6).
PAK1 group activates LIMK1/LIMK2.
LIMK1/LIMK2 activates CFL.
CXCR4 activates GNAI/GNAO, GNAQ/GNA11 and GNB1 group.
CXCR4 indirectly activates TNF.
FBXW1_11 group (FBXW1_11, SKP1, CUL1, RBX1) inhibits CD4 by ubiquitination.
FBXW1_11 group binds vpu.
Calcium cation activates CALM and PRKCA/PRKCB/PRKCG.
CALM binds PPP3C/PPP3R.
PPP3C/PPP3R activates NFATC1 group (NFATC1, NFATC2, NFATC3, NFATC4) by dephosphorylation.
tat indirectly activates NFKB1/RELA.
NFKB1/RELA induces expression of IFNA, IFNB and TNF.
TLR2 activates MYD88.
MYD88 activates the complex of IRAK1 + IRAK4.
The complex of IRAK1 + IRAK4 activates TRAF6.
TRAF6 activates the complex of MAP3K7 + MAP3K7IP1 + MAP3K7IP2.
The complex of MAP3K7 + MAP3K7IP1 + MAP3K7IP2 activates IKBKA/IKBKB/IKBKG.
The complex of MAP3K7 + MAP3K7IP1 + MAP3K7IP2 indirectly activates ERK, P38 and JNK.
P38 activates FOS/JUN.
FOS/JUN induces expression of TNF.
TLR4 activates MYD88.
nef indirectly inhibits ERK.
vpu indirectly inhibits NFKB1/RELA.
gp120 activates TNFRSF1A.
TNFRSF1A activates the complex of RIPK1 + TRADD + TRAF5 and the complex of FADD + TRADD.
The complex of FADD + TRADD activates CASP8.
CASP8 activates CASP3 and BID.
BID activates BAX and BAK.
BAK activates CYC.
CYC activates CASP9.
CASP9 activates CASP3.
BAX activates CYC.
CGAS activates Cyclic GMP-AMP.
Cyclic GMP-AMP activates STING1.
STING1 activates TBK1.
TBK1 activates IRF3 by phosphorylation.
IRF3 induces expression of IFNA, IFNB, APOBEC3, SAMHD1, TRIM5 and BST2.
vpr activates NFKB1/RELA.
nef activates NFKB1/RELA.
tat activates NFKB1/RELA.
vpu inhibits IRF3.
vif inhibits IRF3.
vpr inhibits IRF3.
TNF activates TNFRSF1A.
nef activates TRAF2.
The complex of RIPK1 + TRADD + TRAF5 + TRAF2 activates IKBKA/IKBKB/IKBKG, MAP2K3/MAP2K6 and MAP2K7.
MAP2K7 activates JNK by phosphorylation.
JNK activates FOS/JUN.
MAP2K3/MAP2K6 activates P38 by phosphorylation.
nef activates P38.
vpr activates JNK.
TNFSF6 activates TNFRSF6.
TNFRSF6 activates the complex of FADD + TRADD.
tat indirectly activates TNFSF6 and CASP8.
nef indirectly activates TNFSF6 and CASP8.
nef inhibits BAD.
BAD inhibits BCL2.
BCL2 inhibits BAX and BAK.
tat indirectly inhibits BCL2.
tat indirectly activates BAX.
vpr indirectly inhibits BAX.
tat activates P38.
tat activates JNK.
The complex of vpr + CUL4 + DDB1 + DCAF1 indirectly activates ATM/ATR.
ATM/ATR activates CHEK1 by phosphorylation.
CHEK1 activates WEE1 by phosphorylation.
CHEK1 inhibits CDC25C by phosphorylation.
CDC25C activates CDK1 by dephosphorylation.
WEE1 inhibits CDK1 by phosphorylation.
nef binds TRAV group (TRAV, TRBV, CD3E, CD3G, CD3D, CD3Z).
TRAV group indirectly inhibits TNFSF6.
vpr indirectly activates BCL2 and BCL2L1.
The complex of ABCB2/ABCB3 + TAPBP binds the complex of PDIA3 + CALR.
The complex of PDIA3 + CALR binds MHC1.
MHC1 binds B2M.
MHC1 changes state to MHC1.
vpr activates WEE1.
vpr inhibits CDC25C.
nef binds MHC1.
MHC1 binds AP1B1 group (AP1B1, AP1G1, AP1M, AP1S1_2, AP1S3).
The complex of ELOB + CUL5 + ELOC + RBX2 + vif activates APOBEC3 by ubiquitination.
vpr inhibits CDK1.

## Orthologs on the map
phosphatidylinositol-4,5-bisphosphate 3-kinase catalytic subunit alpha/beta/delta (PIK3CA_B_D, K00922) [EC 2.7.1.153]: human PIK3CA, PIK3CB, PIK3CD, PIK3CG
phosphatidylinositol phospholipase C, gamma-1 (PLCG1, K01116) [EC 3.1.4.11]: human PLCG1
cyclin-dependent kinase 1 (CDK1, CDC2, K02087) [EC 2.7.11.22, 2.7.11.23]: human CDK1
Bcl-2-antagonist of cell death (BAD, K02158): human BAD
apoptosis regulator BAX (BAX, K02159): human BAX
apoptosis regulator Bcl-2 (BCL2, K02161): human BCL2
calmodulin (CALM, K02183): human CALML6, CALML5, CALM1, CALM2, CALM3, CALML3, CALML4; budding yeast CMD1
caspase 3 (CASP3, K02187) [EC 3.4.22.56]: human CASP3
serine/threonine-protein kinase CHEK1 (CHEK1, K02216) [EC 2.7.11.1]: human CHEK1; budding yeast CHK1
FAS-associated death domain protein (FADD, K02373): human FADD
nuclear factor NF-kappa-B p105 subunit (NFKB1, K02580): human NFKB1
phosphoinositide-3-kinase regulatory subunit alpha/beta/delta (PIK3R1_2_3, K02649): human P3R3URF-PIK3R3, PIK3R5, PIK3R1, PIK3R2, PIK3R3
classical protein kinase C alpha type (PRKCA, K02677) [EC 2.7.11.13]: human PRKCA, PRKCB, PRKCG; budding yeast PKC1
GTPase HRas (HRAS, K02833): human HRAS
receptor-interacting serine/threonine-protein kinase 1 (RIPK1, RIP1, K02861) [EC 2.7.11.1]: human RIPK1
S-phase kinase-associated protein 1 (SKP1, CBF3D, K03094): human SKP1; budding yeast SKP1
tumor necrosis factor superfamily, member 2 (TNF, TNFA, K03156): human TNF
tumor necrosis factor receptor superfamily member 1A (TNFRSF1A, TNFR1, K03158): human TNFRSF1A
tumor necrosis factor receptor type 1-associated DEATH domain protein (TRADD, K03171): human TRADD
TNF receptor-associated factor 2 (TRAF2, K03173) [EC 2.3.2.27]: human TRAF2
TNF receptor-associated factor 6 (TRAF6, K03175) [EC 2.3.2.27]: human TRAF6
cullin 1 (CUL1, CDC53, K03347): human CUL1; budding yeast CDC53
F-box and WD-40 domain protein 1/11 (FBXW1_11, BTRC, K03362): human FBXW11, BTRC
E3 ubiquitin-protein ligase RBX1 (RBX1, ROC1, K03868) [EC 2.3.2.32]: human RBX1; budding yeast HRT1
elongin-C (ELOC, TCEB1, K03872): human ELOC; budding yeast ELC1
elongin-B (ELOB, TCEB2, K03873): human ELOB
C-C chemokine receptor type 5 (CCR5, CD195, K04180): human CCR5
C-X-C chemokine receptor type 4 (CXCR4, CD184, K04189): human CXCR4
guanine nucleotide-binding protein G(I)/G(S)/G(O) subunit gamma-12 (GNG12, K04347): human GNG12, 648044
serine/threonine-protein phosphatase 2B catalytic subunit (PPP3C, CNA, K04348) [EC 3.1.3.16]: human PPP3CA, PPP3CB, PPP3CC; budding yeast CNA1, CMP2
RAF proto-oncogene serine/threonine-protein kinase (RAF1, K04366) [EC 2.7.11.1]: human RAF1
mitogen-activated protein kinase kinase 1 (MAP2K1, MEK1, K04368) [EC 2.7.12.2]: human MAP2K1
mitogen-activated protein kinase kinase 2 (MAP2K2, MEK2, K04369) [EC 2.7.12.2]: human MAP2K2
mitogen-activated protein kinase 1/3 (ERK, MAPK1_3, K04371) [EC 2.7.11.24]: human MAPK1, MAPK3; budding yeast FUS3, KSS1
proto-oncogene protein c-fos (FOS, K04379): human FOS
tumor necrosis factor ligand superfamily member 6 (TNFSF6, FASL, K04389): human FASLG
tumor necrosis factor receptor superfamily member 6 (TNFRSF6, FAS, K04390): human FAS
Ras-related C3 botulinum toxin substrate 1 (RAC1, K04392): human RAC1
caspase 8 (CASP8, K04398) [EC 3.4.22.61]: human CASP8
caspase 9 (CASP9, K04399) [EC 3.4.22.62]: human CASP9
TAK1-binding protein 1 (MAP3K7IP1, TAB1, K04403): human TAB1
TAK1-binding protein 2 (MAP3K7IP2, TAB2, K04404): human TAB2
p21-activated kinase 1 (PAK1, K04409) [EC 2.7.11.1]: human PAK1; budding yeast STE20
p21-activated kinase 2 (PAK2, K04410) [EC 2.7.11.1]: human PAK2
mitogen-activated protein kinase kinase kinase 7 (MAP3K7, TAK1, K04427) [EC 2.7.11.25]: human MAP3K7
mitogen-activated protein kinase kinase 7 (MAP2K7, MKK7, K04431) [EC 2.7.12.2]: human MAP2K7
mitogen-activated protein kinase kinase 3 (MAP2K3, MKK3, K04432) [EC 2.7.12.2]: human MAP2K3
mitogen-activated protein kinase kinase 6 (MAP2K6, MKK6, K04433) [EC 2.7.12.2]: human MAP2K6
C-crk adapter molecule crk (CRK, CRKII, K04438): human CRK, CRKL
mitogen-activated protein kinase 8/9/10 (c-Jun N-terminal kinase) (JNK, K04440) [EC 2.7.11.24]: human MAPK8, MAPK9, MAPK10
p38 MAP kinase (P38, K04441) [EC 2.7.11.24]: human MAPK14, MAPK11, MAPK13, MAPK12; budding yeast HOG1
nuclear factor of activated T-cells, cytoplasmic 1 (NFATC1, NFAT2, K04446): human NFAT5, NFATC1, NFATC2, NFATC3, NFATC4
transcription factor AP-1 (JUN, K04448): human JUN
RAC serine/threonine-protein kinase (AKT, K04456) [EC 2.7.11.1]: human AKT3, AKT1, AKT2
inhibitor of nuclear factor kappa-B kinase subunit alpha (IKBKA, IKKA, K04467) [EC 2.7.11.10]: human CHUK
guanine nucleotide-binding protein G(o) subunit alpha (GNAO, G-ALPHA-O, K04534): human GNAO1
guanine nucleotide-binding protein G(I)/G(S)/G(T) subunit beta-1 (GNB1, K04536): human GNB1; budding yeast STE4
guanine nucleotide-binding protein G(I)/G(S)/G(T) subunit beta-2 (GNB2, K04537): human GNB2
guanine nucleotide-binding protein subunit beta-4 (GNB4, K04538): human GNB4
guanine nucleotide-binding protein subunit beta-5 (GNB5, K04539): human GNB5
guanine nucleotide-binding protein G(I)/G(S)/G(O) subunit gamma-3 (GNG3, K04540): human GNG3
guanine nucleotide-binding protein G(I)/G(S)/G(O) subunit gamma-4 (GNG4, K04541): human GNG4
guanine nucleotide-binding protein G(I)/G(S)/G(O) subunit gamma-5 (GNG5, K04542): human GNG5
guanine nucleotide-binding protein G(I)/G(S)/G(O) subunit gamma-7 (GNG7, K04543): human GNG7
guanine nucleotide-binding protein G(I)/G(S)/G(O) subunit gamma-8 (GNG8, K04544): human GNG8
guanine nucleotide-binding protein G(I)/G(S)/G(O) subunit gamma-10 (GNG10, K04545): human GNG10
guanine nucleotide-binding protein G(I)/G(S)/G(O) subunit gamma-11 (GNG11, K04546): human GNG11
guanine nucleotide-binding protein G(I)/G(S)/G(O) subunit gamma-13 (GNG13, K04547): human GNG13
guanine nucleotide-binding protein G(T) subunit gamma-T1 (GNGT1, K04548): human GNGT1
guanine nucleotide-binding protein G(I)/G(S)/G(O) subunit gamma-T2 (GNGT2, K04549): human GNGT2
Bcl-2-like 1 (apoptosis regulator Bcl-X) (BCL2L1, bcl-xL, K04570): human BCL2L1
guanine nucleotide-binding protein G(i) subunit alpha (GNAI, K04630): human GNAI1, GNAI2, GNAI3; budding yeast GPA2
guanine nucleotide-binding protein G(q) subunit alpha (GNAQ, K04634): human GNAQ
guanine nucleotide-binding protein subunit alpha-11 (GNA11, K04635): human GNA11
ribosomal protein S6 kinase beta (RPS6KB, K04688) [EC 2.7.11.1]: human RPS6KB1, RPS6KB2
BH3 interacting domain death agonist (BID, K04726): human BID
serine-protein kinase ATM (ATM, TEL1, K04728) [EC 2.7.11.1]: human ATM; budding yeast TEL1
myeloid differentiation primary response protein MyD88 (MYD88, K04729): human MYD88
interleukin-1 receptor-associated kinase 1 (IRAK1, K04730) [EC 2.7.11.1]: human IRAK1
interleukin-1 receptor-associated kinase 4 (IRAK4, K04733) [EC 2.7.11.1]: human IRAK4
NF-kappa-B inhibitor alpha (NFKBIA, K04734): human NFKBIA
transcription factor p65 (RELA, K04735): human RELA
inositol 1,4,5-triphosphate receptor type 1 (ITPR1, K04958): human ITPR1
inositol 1,4,5-triphosphate receptor type 2 (ITPR2, K04959): human ITPR2
inositol 1,4,5-triphosphate receptor type 3 (ITPR3, K04960): human ITPR3
tumor necrosis factor receptor superfamily member 1B (TNFRSF1B, TNFR2, K05141): human TNFRSF1B
TANK-binding kinase 1 (TBK1, K05410) [EC 2.7.11.10]: human TBK1
interferon regulatory factor 3 (IRF3, K05411): human IRF3
interferon alpha (IFNA, K05414): human IFNA1, IFNA2, IFNA4, IFNA5, IFNA6, IFNA7, IFNA8, IFNA10, IFNA13, IFNA14, IFNA16, IFNA17, IFNA21
interferon beta (IFNB, K05415): human IFNB1
ATP-binding cassette, subfamily B (MDR/TAP), member 2 (ABCB2, TAP1, K05653) [EC 7.4.2.14]: human TAP1
ATP-binding cassette, subfamily B (MDR/TAP), member 3 (ABCB3, TAP2, K05654) [EC 7.4.2.14]: human TAP2
focal adhesion kinase 1 (PTK2, FAK, K05725) [EC 2.7.10.2]: human PTK2
p21-activated kinase 3 (PAK3, MRX30, K05733) [EC 2.7.11.1]: human PAK3
p21-activated kinase 4 (PAK4, K05734) [EC 2.7.11.1]: human PAK4
p21-activated kinase 6 (PAK6, K05735) [EC 2.7.11.1]: human BUB1B-PAK6, PAK6
p21-activated kinase 5 (PAK5, PAK7, K05736) [EC 2.7.11.1]: human PAK5
LIM domain kinase 1 (LIMK1, K05743) [EC 2.7.11.1]: human LIMK1
LIM domain kinase 2 (LIMK2, K05744) [EC 2.7.11.1]: human LIMK2
paxillin (PXN, K05760): human PXN
cofilin (CFL, K05765): human CFL1, CFL2; budding yeast COF1
phosphatidylinositol phospholipase C, gamma-2 (PLCG2, K05859) [EC 3.1.4.11]: human PLCG2
M-phase inducer phosphatase 3 (CDC25C, K05867) [EC 3.1.3.48]: human CDC25C
G2/mitotic-specific cyclin-B1 (CCNB1, K05868): human CCNB3, CCNB1, CCNB2
focal adhesion kinase 2 (PTK2B, FAK2, K05871) [EC 2.7.10.2]: human PTK2B
serine/threonine-protein phosphatase 2B regulatory subunit (PPP3R, CNB, K06268): human CHP1, PPP3R1, PPP3R2, CHP2; budding yeast CNB1
T-cell surface glycoprotein CD3 delta chain (CD3D, K06450): human CD3D
T-cell surface glycoprotein CD3 epsilon chain (CD3E, K06451): human CD3E
T-cell surface glycoprotein CD3 gamma chain (CD3G, K06452): human CD3G
CD3Z antigen, zeta polypeptide (CD3Z, CD247, K06453): human CD247
T-cell surface glycoprotein CD4 (CD4, K06454): human CD4
wee1-like protein kinase (WEE1, K06632) [EC 2.7.11.1]: human WEE2, WEE1
serine/threonine-protein kinase ATR (ATR, K06640) [EC 2.7.11.1]: human ATR
bone marrow stromal cell antigen 2 (BST2, CD317, K06731): human BST2
MHC class I antigen (MHC1, K06751): human HLA-A, HLA-B, HLA-C, HLA-E, HLA-F, HLA-G
serine/threonine-protein kinase mTOR (MTOR, FRAP, K07203) [EC 2.7.11.1]: human MTOR; budding yeast TOR1, TOR2
inhibitor of nuclear factor kappa-B kinase subunit beta (IKBKB, IKKB, K07209) [EC 2.7.11.10]: human IKBKB
inhibitor of nuclear factor kappa-B kinase subunit gamma (IKBKG, IKKG, K07210): human IKBKG
guanine nucleotide-binding protein G(I)/G(S)/G(T) subunit beta-3 (GNB3, K07825): human GNB3
guanine nucleotide-binding protein G(I)/G(S)/G(O) subunit gamma-2 (GNG2, K07826): human GNG2
GTPase KRas (KRAS, KRAS2, K07827): human KRAS; budding yeast RAS2, RAS1
GTPase NRas (NRAS, K07828): human NRAS
Ras-related C3 botulinum toxin substrate 2 (RAC2, K07860): human RAC2
Ras-related C3 botulinum toxin substrate 3 (RAC3, K07861): human RAC3
beta-2-microglobulin (B2M, K08055): human B2M
protein disulfide-isomerase A3 (PDIA3, GRP58, K08056) [EC 5.3.4.1]: human PDIA3
calreticulin (CALR, K08057): human CALR
TAP binding protein (tapasin) (TAPBP, K08058): human TAPBP
cytochrome c (CYC, K08738): human CYCS; budding yeast CYC7, CYC1
TNF receptor-associated factor 5 (TRAF5, K09849): human TRAF5
toll-like receptor 2 (TLR2, CD282, K10159): human TLR2
toll-like receptor 4 (TLR4, CD284, K10160): human TLR4
cullin 4 (CUL4, K10609): human CUL4B, CUL4A
DNA damage-binding protein 1 (DDB1, K10610): human DDB1
RING-box protein 2 (RBX2, ROC2, K10611): human RNF7
cullin 5 (CUL5, K10612): human CUL5
tripartite motif-containing protein 5 (TRIM5, K10648) [EC 2.3.2.27]: human TRIM5
T cell receptor alpha chain V region (TRAV, K10784)
T-cell receptor beta chain V region (TRBV, K10785)
DDB1- and CUL4-associated factor 1 (DCAF1, VPRBP, K11789) [EC 2.7.11.1]: human DCAF1
AP-1 complex subunit gamma-1 (AP1G1, K12391): human AP1G1, AP1G2; budding yeast APL4
AP-1 complex subunit beta-1 (AP1B1, K12392): human AP1B1; budding yeast APL2
AP-1 complex subunit mu (AP1M, K12393): human AP1M2, AP1M1; budding yeast APM1
AP-1 complex subunit sigma 1/2 (AP1S1_2, K12394): human AP1S1, AP1S2; budding yeast APS1
AP-1 complex subunit sigma-3 (AP1S3, K12395): human AP1S3
stimulator of interferon genes protein (STING1, TMEM173, K12654): human STING1
Bcl-2 homologous antagonist/killer (BAK, BAK1, K14021): human BAK1
nuclear factor of activated T-cells, cytoplasmic 2 (NFATC2, NFAT1, K17332): human NFATC2
nuclear factor of activated T-cells, cytoplasmic 3 (NFATC3, NFAT4, K17333): human NFATC3
nuclear factor of activated T-cells, cytoplasmic 4 (NFATC4, NFAT3, K17334): human NFATC4
cyclic GMP-AMP synthase (CGAS, MB21D1, K17834) [EC 2.7.7.86]: human CGAS
C->U-editing enzyme APOBEC3 (APOBEC3, K18750) [EC 3.5.4.-]: human APOBEC3A_B, APOBEC3D, APOBEC3H, APOBEC3A, APOBEC3F, APOBEC3C, APOBEC3G, APOBEC3B
HIV protein Tat (tat, K19258)
classical protein kinase C beta type (PRKCB, K19662) [EC 2.7.11.13]: human PRKCB
classical protein kinase C gamma type (PRKCG, K19663) [EC 2.7.11.13]: human PRKCG
G2/mitotic-specific cyclin-B2 (CCNB2, K21770): human CCNB2
G2/mitotic-specific cyclin-B3 (CCNB3, K21771): human CCNB3
HIV virus protein R (vpr, K22202)
deoxynucleoside triphosphate triphosphohydrolase SAMHD1 (SAMHD1, K22544) [EC 3.1.5.-]: human SAMHD1
HIV-1 protein Vpu (vpu, K22890)
HIV protein Nef (nef, K22891)
HIV virion infectivity factor (vif, K22892)
HIV envelope glycoprotein gp120 (gp120, K24266)
tapasin-related protein (TAPBPL, K28445): human TAPBPL

## Compounds
Calcium cation (C00076)
Diacylglycerol (C00165)
D-myo-Inositol 1,4,5-trisphosphate (C01245)
Phosphatidylinositol-3,4,5-trisphosphate (C05981)
Cyclic GMP-AMP (C20640)

## Network elements (human)
HIV gp120 to CXCR4-GNAI-PI3K-BAD signaling pathway (N00431)
HIV gp120 to CXCR4-GNAQ-PLCB/G-calcineurin (N00432)
HIV gp120 to CXCR4-GNB/G-RAC signaling pathway (N00434)
HIV Tat to TLR2/4-NFKB signaling pathway (N00436)
HIV Vpu to TLR2/4-NFKB signaling pathway (N00437)
HIV Nef to TLR2/4-MAPK signaling pathway (N00439)
HIV Vpu/Vif/Vpr to cGAS-STING signaling pathway (N00440)
HIV gp120 to TNF-NFKB signaling pathway (N00441)
HIV Nef to TNF-NFKB signaling pathway (N00442)
HIV Vpr/Nef/Tat to TNF-NFKB signaling pathway (N00443)
HIV Tat/Nef to TNF-p38 signaling pathway (N00445)
HIV Vpr/Tat to TNF-JNK signaling pathway (N00447)
HIV Tat/Nef to crosstalk between extrinsic and intrinsic apoptotic pathways (N00448)
HIV Tat/Nef to crosstalk between extrinsic and intrinsic apoptotic pathways (N00449)
HIV Tat to intrinsic apoptotic pathway (N00450)
HIV Tat to intrinsic apoptotic pathway (N00451)
HIV Nef to intrinsic apoptotic pathway (N00452)
HIV Vpr to intrinsic apoptotic pathway (N00453)
HIV Vpr to intrinsic apoptotic pathway (N00454)
HIV Vpr to CDC25-cell cycle G2M (N00456)
HIV Vpr to cell cycle G2M (N00457)
HIV Vpr to CDC25-cell cycle G2M (N00458)
HIV Vpr to WEE1-cell cycle G2M (N00460)
HIV Nef to antigen processing and presentation by MHC class I molecules (N00461)

## Diseases
Acquired immunodeficiency syndrome (AIDS) (H00406)
HIV infection (H01563)

## Related pathways
Proteasome (map03050)
MAPK signaling pathway (map04010)
Calcium signaling pathway (map04020)
NF-kappa B signaling pathway (map04064)
Cell cycle (map04110)
Protein processing in endoplasmic reticulum (map04141)
Lysosome biogenesis (map04142)
mTOR signaling pathway (map04150)
PI3K-Akt signaling pathway (map04151)
Apoptosis (map04210)
Antigen processing and presentation (map04612)
Toll-like receptor signaling pathway (map04620)
Cytosolic DNA-sensing pathway (map04623)
TNF signaling pathway (map04668)
Regulation of actin cytoskeleton (map04810)

## References
Evans VA et al. HIV persistence: chemokines and their signalling pathways. Cytokine Growth Factor Rev 23:151-7 (2012) doi:10.1016/j.cytogfr.2012.05.002
Abbas W and Herbein G. Plasma membrane signaling in HIV-1 infection. Biochim Biophys Acta 1838:1132-42 (2014) doi:10.1016/j.bbamem.2013.06.020
Wu Y and Yoder A. Chemokine coreceptor signaling in HIV-1 infection and pathogenesis. PLoS Pathog 5:e1000520 (2009) doi:10.1371/journal.ppat.1000520
Choi WT et al. Drug discovery research targeting the CXC chemokine receptor 4 (CXCR4). J Med Chem 55:977-94 (2012) doi:10.1021/jm200568c
Vorster PJ et al. LIM kinase 1 modulates cortical actin and CXCR4 cycling and is activated by HIV-1 to initiate viral infection. J Biol Chem 286:12554-64 (2011) doi:10.1074/jbc.M110.182238
Das SR and Jameel S. Biology of the HIV Nef protein. Indian J Med Res 121:315-32 (2005)
Roy N et al. Mechanisms underlying HIV-1 Vpu-mediated viral egress. Front Microbiol 5:177 (2014) doi:10.3389/fmicb.2014.00177
Magadan JG and Bonifacino JS. Transmembrane domain determinants of CD4 Downregulation by HIV-1 Vpu. J Virol 86:757-72 (2012) doi:10.1128/JVI.05933-11
Kumar A and Herbein G. The macrophage: a therapeutic target in HIV-1 infection. Mol Cell Ther 2:10 (2014) doi:10.1186/2052-8426-2-10
Yokota S et al. The battle between virus and host: modulation of Toll-like receptor signaling pathways by virus infection. Mediators Inflamm 2010:184328 (2010) doi:10.1155/2010/184328
Sauter D and Kirchhoff F. HIV replication: a game of hide and sense. Curr Opin HIV AIDS 11:173-81 (2016) doi:10.1097/COH.0000000000000233
Altfeld M and Gale M Jr. Innate immunity against HIV-1 infection. Nat Immunol 16:554-62 (2015) doi:10.1038/ni.3157
Pasquereau S et al. Targeting TNF and TNF Receptor Pathway in HIV-1 Infection: from Immune Activation to Viral Reservoirs. Viruses 9:64 (2017) doi:10.3390/v9040064
Herbein G and Khan KA. Is HIV infection a TNF receptor signalling-driven disease? Trends Immunol 29:61-7 (2008) doi:10.1016/j.it.2007.10.008
Kumar A et al. TNF and TNF receptor superfamily members in HIV infection: new cellular targets for therapy? Mediators Inflamm 2013:484378 (2013) doi:10.1155/2013/484378
Abbas W and Herbein G. T-Cell Signaling in HIV-1 Infection. Open Virol J 7:57-71 (2013) doi:10.2174/1874357920130621001
Cummins NW and Badley AD. Mechanisms of HIV-associated lymphocyte apoptosis: 2010. Cell Death Dis 1:e99 (2010) doi:10.1038/cddis.2010.77
Gougeon ML. Apoptosis as an HIV strategy to escape immune attack. Nat Rev Immunol 3:392-404 (2003) doi:10.1038/nri1087
Fevrier M et al. CD4+ T cell depletion in human immunodeficiency virus (HIV) infection: role of apoptosis. Viruses 3:586-612 (2011) doi:10.3390/v3050586
Ross TM. Using death to one's advantage: HIV modulation of apoptosis. Leukemia 15:332-41 (2001) doi:10.1038/sj.leu.2402028
Hurley JH and Bonifacino JS. Nef-arious goings-on at the Golgi. Nat Struct Mol Biol 19:661-2 (2012) doi:10.1038/nsmb.2304
Wonderlich ER et al. HIV immune evasion disruption of antigen presentation by the HIV Nef protein. Adv Virus Res 80:103-27 (2011) doi:10.1016/B978-0-12-385987-7.00005-1
Laguette N et al. Human immunodeficiency virus (HIV) type-1, HIV-2 and simian immunodeficiency virus Nef proteins. Mol Aspects Med 31:418-33 (2010) doi:10.1016/j.mam.2010.05.003
Pereira EA and daSilva LL. HIV-1 Nef: Taking Control of Protein Trafficking. Traffic 17:976-96 (2016) doi:10.1111/tra.12412
Sugden SM et al. Remodeling of the Host Cell Plasma Membrane by HIV-1 Nef and Vpu: A Strategy to Ensure Viral Fitness and Persistence. Viruses 8:67 (2016) doi:10.3390/v8030067
Bagga S and Bouchard MJ. Cell cycle regulation during viral infection. Methods Mol Biol 1170:165-227 (2014) doi:10.1007/978-1-4939-0888-2_10
Andersen JL and Planelles V. The role of Vpr in HIV-1 pathogenesis. Curr HIV Res 3:43-51 (2005) doi:10.2174/1570162052772988
Andersen JL et al. HIV-1 Vpr-induced apoptosis is cell cycle dependent and requires Bax but not ANT. PLoS Pathog 2:e127 (2006) doi:10.1371/journal.ppat.0020127
Takaori-Kondo A and Shindo K. HIV-1 Vif: a guardian of the virus that opens up a new era in the research field of restriction factors. Front Microbiol 4:34 (2013) doi:10.3389/fmicb.2013.00034
Malim MH. APOBEC proteins and intrinsic resistance to HIV-1 infection. Philos Trans R Soc Lond B Biol Sci 364:675-87 (2009) doi:10.1098/rstb.2008.0185
Hultquist JF et al. Human and rhesus APOBEC3D, APOBEC3F, APOBEC3G, and APOBEC3H demonstrate a conserved capacity to restrict Vif-deficient HIV-1. J Virol 85:11220-34 (2011) doi:10.1128/JVI.05238-11
PubMed ids linked to this entry: 11237054, 12766761, 15638722, 15817946, 17140287, 18178131, 19038776, 20041213, 20594957, 20672047, 21321123, 21368875, 21762823, 21835787, 21994747, 22085380, 22090097, 22749173, 22767237, 23430691, 23806647, 23986795, 24453421, 24822052, 24906315, 25988887, 26056579, 26628325, 26950141, 27161574, 28358311
